Curated chemical-gene interactions, Comparative Toxicogenomics Database
Organism: Danio rerio

The compound results in increased expression of protein:
- cyp1a (PMID 23684558)

Compound: 1-hydroxyanthraquinone (MeSH C061208)
